A human signalling or metabolic network element (an asterisk marks a variant)

[Definition]
(F8+VWF) -- (F10a,F2a) -> F8a -> (F9a+F8a)

[Steps]
1. (F8+VWF) is converted or moved to F8a (Coagulation factor VIIIa) by (F10a,F2a) (Coagulation factor Xa, Thrombin).
2. F8a leads to (F9a+F8a) (Coagulation factor IXa+Coagulation factor VIIIa).

[Metabolites]
  Coagulation factor Xa (C01065)
  Thrombin (C00752)
  Coagulation factor VIIIa (C04001)
  Coagulation factor IXa (C03259)

[Genes]
  F8; coagulation factor VIII (GeneID 2157)
  VWF; von Willebrand factor (GeneID 7450)

The network described above: Intrinsic pathway of coagulation cascade, F8 activation
KEGG network element N01509, Homo sapiens
Type: Reference

[Network maps]
  Coagulation cascade (nt06514)

[Pathways]
  Complement and coagulation cascades (hsa04610)

[References]
  Samuelson Bannow B et al. Factor VIII: Long-established role in haemophilia A and emerging evidence beyond haemostasis. Blood Rev 35:43-50 (2019) doi:10.1016/j.blre.2019.03.002
  Palta S et al. Overview of the coagulation system. Indian J Anaesth 58:515-23 (2014) doi:10.4103/0019-5049.144643
